Chrnb2 (MGI:MGI:87891)
Organism: Mus musculus
Type: Gene Ontology causal activity model

Annotated activities:
- Chrnb2 has acetylcholine-gated monoatomic cation-selective channel activity [genetic interaction: PMID 15741168]
- Chrnb2 has acetylcholine-gated monoatomic cation-selective channel activity; occurs in caudate-putamen [direct assay: PMID 17470777]
- Chrnb2 has acetylcholine-gated monoatomic cation-selective channel activity; occurs in brain [direct assay: PMID 9614223]
- Chrnb2 has acetylcholine-gated monoatomic cation-selective channel activity; occurs in dopaminergic neuron; occurs in midbrain [mutant phenotype: PMID 11222635]
- Chrnb2 has acetylcholine-gated monoatomic cation-selective channel activity; occurs in GABAergic neuron; occurs in midbrain [mutant phenotype: PMID 11222635]
- Chrnb2 has acetylcholine-gated monoatomic cation-selective channel activity; occurs in accumbens nucleus [direct assay: PMID 17470777]
- Chrnb2 has acetylcholine-gated monoatomic cation-selective channel activity; occurs in lateral septal complex [direct assay: PMID 17470777]
- Chrnb2 acts causally upstream of or within regulation of circadian sleep/wake cycle, REM sleep [mutant phenotype: PMID 15215293]
- Chrnb2 acts causally upstream of or within vestibulocochlear nerve development (results in development of cochlear ganglion) [mutant phenotype: PMID 15788760]
- Chrnb2 acts causally upstream of or within B cell activation [mutant phenotype: PMID 15963492]
- Chrnb2 acts causally upstream of or within membrane depolarization (occurs in midbrain; occurs in GABAergic neuron) [mutant phenotype: PMID 11222635]
- Chrnb2 acts causally upstream of or within action potential (occurs in CNS neuron (sensu Vertebrata); occurs in thalamus) [mutant phenotype: PMID 10235262]
- Chrnb2 acts causally upstream of or within regulation of dopamine secretion [mutant phenotype: PMID 12944511]
- Chrnb2 acts causally upstream of or within positive regulation of dopamine secretion [mutant phenotype: PMID 9428762]
- Chrnb2 acts causally upstream of or within acetylcholine receptor signaling pathway [direct assay: PMID 26276394]
- Chrnb2 acts causally upstream of or within regulation of dopamine metabolic process [mutant phenotype: PMID 11282258]
- Chrnb2 acts causally upstream of or within response to cocaine [mutant phenotype: PMID 11282258]
- Chrnb2 acts causally upstream of or within membrane depolarization (occurs in midbrain; occurs in dopaminergic neuron) [mutant phenotype: PMID 11222635]
- Chrnb2 acts causally upstream of or within regulation of membrane potential (occurs in substantia nigra pars compacta) [mutant phenotype: PMID 9428762]
- Chrnb2 acts causally upstream of or within action potential (occurs in superior cervical ganglion; occurs in neuron) [genetic interaction: PMID 10531434]
- Chrnb2 acts causally upstream of or within calcium ion transport [genetic interaction: PMID 15569257]
- Chrnb2 acts causally upstream of or within regulation of synaptic transmission, dopaminergic [mutant phenotype: PMID 16772172]
- Chrnb2 acts causally upstream of or within response to ethanol [mutant phenotype: PMID 15489024]
- Chrnb2 acts causally upstream of or within locomotory behavior [mutant phenotype: PMID 9428762]
- Chrnb2 acts causally upstream of or within response to hypoxia [mutant phenotype: PMID 15450117]
- Chrnb2 acts causally upstream of or within social behavior [mutant phenotype: PMID 12876201]
- Chrnb2 acts causally upstream of or within learning [mutant phenotype: PMID 11044747]
- Chrnb2 acts causally upstream of or within positive regulation of synaptic transmission, dopaminergic [mutant phenotype: PMID 15464132]
- Chrnb2 acts causally upstream of or within regulation of synapse assembly [mutant phenotype: PMID 17301182]
- Chrnb2 acts causally upstream of or within positive regulation of B cell proliferation [curator inference, genetic interaction: PMID 11222635, PMID 15963492]
- Chrnb2 acts causally upstream of or within negative regulation of action potential [mutant phenotype: PMID 15456819]
- Chrnb2 acts causally upstream of or within behavioral response to nicotine [mutant phenotype: PMID 15464132]
- Chrnb2 acts causally upstream of or within central nervous system projection neuron axonogenesis (occurs in CNS neuron (sensu Vertebrata); occurs in lateral geniculate nucleus) [mutant phenotype: PMID 15608630]
- Chrnb2 acts causally upstream of or within central nervous system projection neuron axonogenesis (occurs in retinal ganglion cell; occurs in superior colliculus) [mutant phenotype: PMID 11344259]
- Chrnb2 acts causally upstream of or within synaptic transmission involved in micturition (occurs in bladder) [genetic interaction: PMID 10531434]
- Chrnb2 acts causally upstream of or within regulation of membrane potential [genetic interaction: PMID 15741168]
- Chrnb2 acts causally upstream of or within optic nerve morphogenesis [mutant phenotype: PMID 12097474]
- Chrnb2 acts causally upstream of or within conditioned taste aversion [mutant phenotype: PMID 11955523]
- Chrnb2 acts causally upstream of or within response to nicotine [mutant phenotype: PMID 9428762]
- Chrnb2 acts causally upstream of or within visual learning [mutant phenotype: PMID 12876201]
- Chrnb2 acts causally upstream of or within memory [mutant phenotype: PMID 7870173]
- Chrnb2 acts causally upstream of or within regulation of membrane potential (occurs in ventral tegmental nucleus) [mutant phenotype: PMID 9428762]
- Chrnb2 acts causally upstream of or within sensory perception of pain [mutant phenotype: PMID 10235262]
- Chrnb2 acts causally upstream of or within action potential (occurs in serotonergic neuron; occurs in raphe magnus nucleus) [mutant phenotype: PMID 10235262]
- Chrnb2 acts causally upstream of or within lateral geniculate nucleus development (results in development of lateral geniculate nucleus) [mutant phenotype: PMID 12097474]
- Chrnb2 acts causally upstream of or within central nervous system projection neuron axonogenesis (occurs in retinal ganglion cell; occurs in lateral geniculate nucleus) [mutant phenotype: PMID 11344259]
- Chrnb2 acts causally upstream of or within central nervous system neuron axonogenesis (occurs in lateral geniculate nucleus; occurs in neuron) [mutant phenotype: PMID 12097474]
- Chrnb2 acts causally upstream of or within regulation of membrane potential (occurs in superior cervical ganglion) [genetic interaction: PMID 10531434]
- Chrnb2 acts causally upstream of or within visual perception [mutant phenotype: PMID 15456819]
- Chrnb2 acts causally upstream of or within regulation of circadian sleep/wake cycle, non-REM sleep [mutant phenotype: PMID 15215293]
- Chrnb2 acts causally upstream of or within regulation of dendrite morphogenesis [mutant phenotype: PMID 11027228]
- Chrnb2 acts causally upstream of or within smooth muscle contraction (occurs in iris muscle) [genetic interaction: PMID 10531434]
- Chrnb2 acts causally upstream of or within sensory perception of sound [mutant phenotype: PMID 15788760]
- Chrnb2 acts causally upstream of or within associative learning [genetic interaction: PMID 15541879]
- Chrnb2 has protein binding; input Chrna4; occurs in corpus striatum [physical interaction: PMID 12944511]
- Chrnb2 has protein binding; input Chrna6; occurs in corpus striatum [physical interaction: PMID 12944511]
Other statements:
- CNS neuron (sensu Vertebrata)
- Chrnb2 (located in external side of plasma membrane (part of B cell; part of spleen)) [direct assay: PMID 15963492]
- Chrnb2 (located in plasma membrane) [sequence orthology: PMID 19474315]
- Chrnb2 (part of acetylcholine-gated channel complex (part of corpus striatum)) [direct assay: PMID 12944511]
- Chrnb2 (part of acetylcholine-gated channel complex) [direct assay: PMID 26276394]
- central nervous system projection neuron axonogenesis (occurs in lateral geniculate nucleus) [mutant phenotype: PMID 14687550]